OTX2 (orthodenticle homeobox 2)
Homo sapiens, HTRIdb

Content: experimentally verified transcription factor binding to human genes, grouped by technique and paper

Yeast One-Hybrid Assay, PMID 10372988 (1):
- RBP3 (retinol binding protein 3)
